Vitamin D
organism not stated, Comparative Toxicogenomics Database, MeSH D014807

Vitamin D results in decreased expression of:
- CRP, NPPB, PLAT, SERPINE1 (PMID 25488441)

Interactions in context:
- CYP24A1 protein affects the metabolism of and results in decreased activity of Vitamin D metabolite (PMID 15630458)
- CYP24A1 protein results in increased degradation of Vitamin D (PMID 21976371)
- CYP24A1 protein results in increased metabolism of Vitamin D (PMID 16886663)
- CYP27B1 protein results in increased activity of Vitamin D (PMID 21976371)
- FGF23 protein affects the metabolism of and affects the abundance of Vitamin D (PMID 16081635)
- FGF23 protein affects the metabolism of Vitamin D (PMID 16123154)
- GC protein binds to Vitamin D (PMID 24381012)

Effects on cell and tissue processes:
- Vitamin D affects brain development, in Brain (PMID 21664981)
- Vitamin D deficiency results in decreased brain development, in Brain (PMID 22796576)
- Vitamin D deficiency affects brain morphogenesis, in Brain (PMID 20833696)
- Vitamin D results in increased positive regulation of tolerance induction dependent upon immune response, in Immune System (PMID 21621002)
- Vitamin D results in increased regulation of adaptive immune response, in Immune System (PMID 21621002)
- Vitamin D deficiency results in decreased regulation of axon guidance, in Brain (PMID 22796576)
- Vitamin D deficiency results in decreased regulation of dopamine metabolic process, in Brain (PMID 22796576)
- Vitamin D deficiency affects regulation of dopamine receptor signaling pathway (PMID 20833696)
- Vitamin D deficiency results in decreased regulation of dopaminergic neuron differentiation, in Brain (PMID 22796576)
- Vitamin D results in increased regulation of immune response, in B-Lymphocytes (PMID 24761763)
- Vitamin D results in increased regulation of T cell mediated immunity, in T-Lymphocytes (PMID 21419282)
